Curated chemical-gene interactions, Comparative Toxicogenomics Database
Organism: Homo sapiens

The compound results in decreased activity of protein:
- ABCB1, ABCC2, ABCG2 (PMID 25844889)

Interactions in context:
- [the compound results in decreased activity of ABCB1 protein] which results in increased uptake of Digoxin (PMID 25844889)
- [the compound results in decreased activity of ABCC2 protein] which results in increased uptake of Vinblastine (PMID 25844889)
- [the compound results in decreased activity of ABCG2 protein] which results in increased uptake of abacavir (PMID 25844889)

Effects on cell and tissue processes:
- the compound results in decreased import across plasma membrane, in Cornea, Epithelial Cells, Cell Line, Transformed (PMID 25844889)
- the compound results in increased import across plasma membrane, in Madin Darby Canine Kidney Cells (PMID 25844889)
- the compound results in decreased xenobiotic export from cell, in Madin Darby Canine Kidney Cells (PMID 25844889)

Compound: isopropyl 5,12-hydroxypentadeca-8,10-dien-6,14-diynoate (MeSH C000603302)
